ferredoxin/flavodoxin---NADP+ reductase
KEGG ortholog K21567
Symbol: fnr
EC: 1.18.1.2, 1.19.1.1

## Functional classification
- KEGG Orthology (KO) > Not Included in Pathway or Brite > Unclassified: metabolism > Enzymes with EC numbers
- Enzymes > 1. Oxidoreductases > 1.18  Acting on iron-sulfur proteins as donors > 1.18.1  With NAD+ or NADP+ as acceptor > 1.18.1.2  ferredoxin---NADP+ reductase
- Enzymes > 1. Oxidoreductases > 1.19  Acting on reduced flavodoxin as donor > 1.19.1  With NAD+ or NADP+ as acceptor > 1.19.1.1  flavodoxin---NADP+ reductase

## Genes in model organisms
- Bacillus subtilis subsp. subtilis 168: ycgT, yumC

## Cross-references
- COG: COG0492
- GO: 0004324

## References
- Skramo S et al. Cloning, expression, purification, crystallization and preliminary X-ray diffraction analysis of a ferredoxin/flavodoxin-NADP(H) oxidoreductase (Bc0385) from Bacillus cereus. Acta Crystallogr F Struct Biol Commun 70:777-80 (2014) doi:10.1107/S2053230X14008334
